Pathway figure: Human telomerase in homeostasis and disease
Paper: Regulation of human telomerase in homeostasis and disease. Caitlin M. Roake, et al. Nat Rev Mol Cell Biol. ;21(7):384-397. PMC7377944, F2
Possible Homo sapiens genes, matched automatically to the figure's text: TERT, ZCCHC7, PABPN1, PARN, DCP2, TGS1, XRN1
Possible Mus musculus genes, matched automatically to the figure's text: Tert, htr, Zcchc7, Pabpn1, Parn, Dcp2, Tgs1, Xrn1

Caption: a | Regulation of telomerase reverse transcriptase (TERT) transcription and the role of mutations in the TERT promoter. The wild-type promoter of the TERT gene is often silenced by the gene-repressive trimethylation of histone H3 Lys27 (H3K27me3) modification. The wild-type promoter contains native binding sites (with the motif GGAA) for the ETS family of transcription factors. In diverse cancer types, C?T transitions occur 124 bp and 146 bp upstream of the translation start codon, which are referred to as C228T and C250T based on their genomic coordinates. These mutations are mutually exclusive and create additional ETS binding sites three to five helical turns (not shown) away from the native ETS sites, which are optimal for recruiting the ETS hetero-tetramer GABPA–GABPB. Mutant TERT alleles more commonly associate with RNA polymerase II and are marked by the gene-activating H3K4me2, H3K4me3 and acetylated histone H3 Lys9 (H3K9ac) modifications. MutantTERT alleles cause upregulation of TERT transcription and increased telomerase activity. TSS, transcription start site. b | Regulation of human telomerase RNA (hTR) biogenesis. hTR is transcribed as a precursor molecule with a 5' methylguanosine cap (m7G). The m7G cap is further methylated by trimethylguanosine synthase (TGS1) into m2,2,7G. The majority of hTR transcripts have a short (<10 nucleotides), genomically encoded tail. These precursors are exonucleolytically trimmed to produce mature hTR. hTR precursors can be oligo-adenylated by non-canonical poly(A) RNA polymerase PAPD5, which is a member of the TRAMP complex along with the RNA-exosome helicase MTR4 and the zinc-finger protein ZCCHC7. A subset of these oligo-adenylated hTR intermediates are substrates for degradation by the RNA exosome, to which they are recruited by the nuclear exosomal targeting (NEXT) complex and the nuclear cap-binding complex (CBC). hTR can also undergo decapping by the cytoplasmic decapping enzyme DCP2 and degradation in the 5'–3 direction by 5'–3' exoribonuclease 1 (XRN1). The remaining oligo-adenylated hTR intermediates are bound by PABPN1 and can be de-adenylated by the disease-associated poly(A) ribonuclease (PARN), which promotes hTR maturation and accumulation. There is also a direct maturation pathway for hTR precursors, which functions in the absence of both PARN and PAPD5; the enzymes involved in this pathway are still unknown. H-box, single-strand hinge in H/ACA domain.
